Causal activity model. Organism: Homo sapiens.

1. receptor ligand activity, enabled by GPR15LG [direct assay: PMID 28900043]
   input: GPR15 [PMID 38918398]
   occurs in: extracellular region [PMID 25585381]
   part of: G protein-coupled receptor signaling pathway (part of T cell migration) [PMID 28900043]
   directly positively regulates (+) step 2 (GPR15 G protein-coupled receptor activity) [direct assay: PMID 28900043]

2. G protein-coupled receptor activity, enabled by GPR15 [direct assay: PMID 28900043]
   input: GNAI1 [PMID 38918398]
   occurs in: plasma membrane [PMID 28615320]
   part of: G protein-coupled receptor signaling pathway (part of T cell migration) [PMID 28900043]
   directly positively regulates (+) step 3 (GNAI1 G protein activity) [direct assay: PMID 28900043]

3. G protein activity, enabled by GNAI1 [direct assay: PMID 33762731]
   occurs in: cytoplasmic side of plasma membrane [PMID 17635935]
   part of: adenylate cyclase-inhibiting G protein-coupled receptor signaling pathway (part of T cell migration) [PMID 34239069]
   directly negatively regulates (-) step 4 (ADCY6 adenylate cyclase activity) [sequence similarity: GO_REF:0000024]

4. adenylate cyclase activity, enabled by ADCY6 [direct assay: PMID 17916776, PMID 23842570]
   output: 3',5'-cyclic AMP [PMID 17916776, PMID 23842570]
   part of: adenylate cyclase-inhibiting G protein-coupled receptor signaling pathway [GO_REF:0000024]

Gene products: ADCY6, GNAI1, GPR15, GPR15LG

Model: GPR15/GPR15LG signaling via G-alpha-i (inhibiting adenylate cyclase (Human)